A KEGG ortholog group

## Reactions catalysed
  Feruloyl-CoA + 2-Oxoglutarate + Oxygen <=> 6-Hydroxyferuloyl-CoA + Succinate + CO2 (R11549)
  p-Coumaroyl-CoA + 2-Oxoglutarate + Oxygen <=> 2,4-Dihydroxycinnamoyl-CoA + Succinate + CO2 (R12306)

## Pathways
  Biosynthesis of various plant secondary metabolites (map00999)
  Biosynthesis of secondary metabolites (map01110)

## Functional classification
  Enzymes > 1. Oxidoreductases > 1.14  Acting on paired donors, with incorporation or reduction of molecular oxygen > 1.14.11  With 2-oxoglutarate as one donor, and incorporation of one atom of oxygen into each donor > 1.14.11.61  feruloyl-CoA 6-hydroxylase
  Enzymes > 1. Oxidoreductases > 1.14  Acting on paired donors, with incorporation or reduction of molecular oxygen > 1.14.11  With 2-oxoglutarate as one donor, and incorporation of one atom of oxygen into each donor > 1.14.11.62  trans-4-coumaroyl-CoA 2-hydroxylase

The ortholog described above: feruloyl-CoA 6-hydroxylase / trans-4-coumaroyl-CoA 2-hydroxylase
KEGG ortholog K23378
Symbol: DIOX4, IB2
EC: 1.14.11.61, 1.14.11.62

## References
  Vialart G et al. A 2-oxoglutarate-dependent dioxygenase from Ruta graveolens L. exhibits p-coumaroyl CoA 2'-hydroxylase activity (C2'H): a missing step in the synthesis of umbelliferone in plants. Plant J 70:460-70 (2012) doi:10.1111/j.1365-313X.2011.04879.x
  Matsumoto S et al. Molecular cloning and functional analysis of the ortho-hydroxylases of p-coumaroyl coenzyme A/feruloyl coenzyme A involved in formation of umbelliferone and scopoletin in sweet potato, Ipomoea batatas (L.) Lam. Phytochemistry 74:49-57 (2012) doi:10.1016/j.phytochem.2011.11.009
